Compound: trans-Lachnophyllol
KEGG compound C17965

Properties:
  Formula: C10H12O
  Exact mass: 148.0888
  Mol weight: 148.2017

Cross-references:
  CAS: 23180-62-3
  PubChem: 96024185
  ChEBI: 81417
  NIKKAJI: J82.054G
